Decreased, Glycolysis leads to Increased, OXPHOS
Key event relationship 3596, AOP-Wiki
Upstream event: Decreased, Glycolysis
Downstream event: Increased, OXPHOS

Part of:
- DBDPE-induced DNA strand breaks and LDH activity inhibition leading to population growth rate decline via energy metabolism disrupt and apoptosis (AOP 592)